Candidate Homo sapiens genes, from OCR of the figure and alias matching: CGAS, PTN, TBK1, SRC

Caption: The functions of the cGAS-STING pathway in AD. A. the excessive engulfment of Aβ and tau proteins leads to the cytosolic leakage of mtDNA, which activates the cGAS-STING pathway in microglia. This aberrant activation of the cGAS-STING pathway in microglia drives the exacerbation of neuroinflammation and impairs the clearance of Aβ and tau, creating a negative feedback loop that contributes to the progression of AD. B. the complement protein C3 marks weak or unnecessary synapses for removal. Microglia, which express high levels of the C3R, recognize and bind to synapses tagged with C3b, facilitating the phagocytosis of presynaptic terminals. Excessive pruning of synapses can lead to the loss of functional synapses and cognitive deficits. C. HSV-1 DNA activates cGAS, resulting in the production of cGAMP, which stimulates STING. In turn, STING recruits and activates TBK1, leading to the phosphorylation of tau via CDKs and SCR/Fyn. This phosphorylated tau suppresses the expression of viral proteins (e.g., ICP27) and promotes neuronal survival. The acute phosphorylation of tau induced by viral infection initially serves as a protective response to limit viral spread and preserve neurons. However, chronic tau phosphorylation may promote tau toxicity, mitochondrial dysfunction, and the generation of ROS, exacerbating the progression of AD. AD: Alzheimer’s Disease; Aβ: amyloid-beta; C3R: C3 receptor; CDKs: cyclin-dependent kinases; HSV-1: cytosolic herpes simplex virus type 1; ROS: reactive oxygen species; SCR/Fyn: SRC family kinases. The figure was created with BioRender.com
Paper: The cGAS-STING pathway at the crossroads of neuroimmunology: bridging innate immunity to aging and neurodegeneration. Zheng Wu, et al. Biomark Res. 2026;14(NA). PMC13015178, F8
Pathway figure: Functions of the cGAS-STING pathway in AD
